Testing Fmr1KO Phenotypes in Response to GSK3 Inhibitors: SB216763 versus AFC03127
Testing Fmr1KO Phenotypes in Response to GSK3 Inhibitors: SB216763 versus AFC03127. Pamela R. Westmark, et al. Front Mol Neurosci. 2021;14:751307. PMC8529056, F1

GSK3 activation affects all major hallmarks of Alzheimer’s disease and FXS. GSK3 signals downstream of mGluR5 and upstream of FMRP. The mGluR5/FMRP signaling pathway modulates the cellular protein synthesis of numerous FMRP target mRNAs including App mRNA. Genetic reduction of App by 50% in Fmr1KO mice rescues behavioral, dendritic spine and electrophysiological phenotypes. GSK3 modulates APP and Aβ levels through phosphorylation of the carboxy-terminus of APP and via regulation of secretase enzymes involved in amyloidogenic processing of APP. The Aβ metabolite of APP can induce GSK3 activity suggesting a positive feedback regulatory loop.
